Relations of Homo sapiens BTD in KEGG, through Pathway Commons
The pairs below are inferred automatically from reactions and complexes. Any citations are for those, not for the pair itself.

BTD catalyses a step that follows the step catalysed by CARNS1.
BTD catalyses a step that precedes the step catalysed by CARNS1; KARS1 [PMID 6883721, 7509806, 9278442, 16150625].